One subsystem of iNJ661, a genome-scale metabolic model of Mycobacterium tuberculosis H37Rv: 26 reactions and 22 genes.

- Iron(II) mycobactin T + Sirohydrochlorin → 3 H+ + Mycobactin T + Siroheme in the cytosol. SHCHF3, no gene assigned. MetaNetX MNXR104377.
- Fe2+ + Sirohydrochlorin → 3 H+ + Siroheme in the cytosol. Sirohydrochlorin ferrochelatase (EC 4.99.1.4), encoded by cysG. Rhea 24360, 24361; KEGG R02864; MetaNetX MNXR104375.
- 4 H+ + Uroporphyrinogen I → 4 CO2 + Coproporphyrinogen I in the cytosol. Uroporphyrinogen decarboxylase (uroporphyrinogen I) (EC 4.1.1.37), encoded by hemE. Rhea 31240, 31239; KEGG R04972; MetaNetX MNXR105141.
- L-Glutamate 1-semialdehyde → 5-Amino-4-oxopentanoate in the cytosol. Glutamate-1-semialdehyde aminotransferase (EC 5.4.3.8), encoded by hemL. Rhea 14265, 14267; KEGG R02272; MetaNetX MNXR99850.
- 2 5-Amino-4-oxopentanoate → 2 H2O + H+ + Porphobilinogen in the cytosol. Porphobilinogen synthase (EC 4.2.1.24), encoded by hemB. Rhea 24064, 24066; KEGG R00036; MetaNetX MNXR103095.
- H2O + 4 Porphobilinogen → Hydroxymethylbilane + 4 Ammonium in the cytosol. Hydroxymethylbilane synthase (EC 2.5.1.61, 4.3.1.8), encoded by hemC. Rhea 13187, 13186; KEGG R00084; MetaNetX MNXR100658.
- Hydroxymethylbilane → H2O + Uroporphyrinogen III in the cytosol. Uroporphyrinogen-III synthase (EC 4.2.1.75), encoded by hemD. Rhea 18966, 18968; KEGG R03165; MetaNetX MNXR105139.
- 4 H+ + Uroporphyrinogen III → 4 CO2 + Coproporphyrinogen III in the cytosol. Uroporphyrinogen decarboxylase (uroporphyrinogen III) (EC 4.1.1.37), encoded by hemE. Rhea 19868, 19865; KEGG R03197; MetaNetX MNXR105140.
- Coproporphyrinogen III + 2 H+ + O2 → 2 CO2 + 2 H2O + Protoporphyrinogen IX in the cytosol. Coproporphyrinogen oxidase (O2 required) (EC 1.3.3.3), encoded by hemN. Rhea 18257, 18258; KEGG R03220; MetaNetX MNXR96880.
- 1.5 O2 + Protoporphyrinogen IX → 3 H2O + Protoporphyrin in the cytosol. Protoporphyrinogen oxidase (aerobic) (EC 1.3.3.4), encoded by hemY. MetaNetX MNXR103128.
- Iron(II) mycobactin T + Protoporphyrin → 2 H+ + Mycobactin T + Protoheme in the cytosol. FCLT2, no gene assigned. MetaNetX MNXR99472.
- Fe2+ + Protoporphyrin → 2 H+ + Protoheme in the cytosol. Ferrochelatase (EC 4.99.1.1), encoded by hemZ. Rhea 22585, 22586; KEGG R00310; MetaNetX MNXR99471.
- 2 S-Adenosyl-L-methionine + Uroporphyrinogen III → 2 S-Adenosyl-L-homocysteine + Dihydrosirohydrochlorin + H+ in the cytosol. Uroporphyrinogen methyltransferase (EC 2.1.1.107), encoded by cysG. Rhea 32462, 32461; KEGG R03194; MetaNetX MNXR105137.
- Cobalt-precorrin 6 + H+ + NADPH → Cobalt-dihydro-precorrin 6 + NADP+ in the cytosol. Precorrin-6A reductase (EC 1.3.1.54), encoded by cobK. MetaNetX MNXR96837.
- 2 S-Adenosyl-L-methionine + Cobalt-dihydro-precorrin 6 → 2 S-Adenosyl-L-homocysteine + CO2 + Cobalt-precorrin 8 + H+ in the cytosol. Precorrin-6Y C5,15-methyltransferase (decarboxylating) (EC 2.1.1.132), encoded by cobL. KEGG R05813; MetaNetX MNXR96866.
- Cobalt-precorrin 8 ⇌ Cobyrinate in the cytosol. Precorrin-8X methylmutase (EC 5.4.99.60), encoded by cobH. Rhea 16210, 16212; KEGG R05814; MetaNetX MNXR96840.
- S-Adenosyl-L-methionine + Cobalt-precorrin-2 → S-Adenosyl-L-homocysteine + Cobalt-precorrin 3 + H+ in the cytosol. Precorrin-2 C20-methyltransferase (EC 2.1.1.151), encoded by cobIJ. Rhea 17997, 17999; MetaNetX MNXR96832.
- S-Adenosyl-L-methionine + Cobalt-precorrin 3 → S-Adenosyl-L-homocysteine + Cobalt-precorrin 4 in the cytosol. Precorrin-3B C17-methyltransferase (EC 2.1.1.131), encoded by cobIJ. Rhea 26274, 26273; KEGG R05809; MetaNetX MNXR96833.
- S-Adenosyl-L-methionine + Cobalt-precorrin 4 → S-Adenosyl-L-homocysteine + Cobalt-precorrin 5 + H+ in the cytosol. Precorrin-4 C11-methyltransferase (EC 2.1.1.133), encoded by cobM. MetaNetX MNXR96864.
- ATP + Co2+ + H2O + Hydrogenobyrinate a,c diamide → ADP + Cob(II)yrinate a,c diamide + 2 H+ + Phosphate in the cytosol. Cobaltochelatase (EC 6.6.1.2), encoded by cobN. Rhea 15343, 15342; KEGG R05227; MetaNetX MNXR138179.
- Adenosine-GDP-cobinamide + N1-(alpha-D-ribosyl)-5,6-dimethylbenzimidazole → Adenosylcobalamin + GMP + H+ in the cytosol. Adenosylcobalamin 5'-phosphate synthase (EC 2.7.8.26), encoded by cobS. KEGG R05223; MetaNetX MNXR95469.
- ATP + Cob(I)alamin + H+ ⇌ Adenosylcobalamin + Inorganic triphosphate in the cytosol. Cob(I)alamin adenosyltransferase (EC 2.5.1.17), encoded by cobO. KEGG R01492; MetaNetX MNXR96476.
- ATP + Cobinamide + H+ ⇌ Adenosyl cobinamide + Inorganic triphosphate in the cytosol. Cobinamide adenyltransferase (EC 2.5.1.17), encoded by cobO. MetaNetX MNXR96465.
- Adenosyl cobinamide + ATP → Adenosyl cobinamide phosphate + ADP + H+ in the cytosol. Adenosyl cobinamide kinase (EC 2.7.1.156), encoded by cobU. KEGG R05221; MetaNetX MNXR95465.
- Adenosyl cobyrinate diamide + 4 ATP + 4 L-Glutamine + 4 H2O → Adenosyl-cobyric acid + 4 ADP + 4 L-Glutamate + 4 H+ + 4 Phosphate in the cytosol. Adenosylcobyric acid synthase (glutamine-hydrolysing) (EC 6.3.5.10), encoded by cobB or (cobQ1 and cobQ2). MetaNetX MNXR95441.
- Adenosyl-cobyric acid + D-1-Aminopropan-2-ol O-phosphate + ATP → Adenosyl cobinamide phosphate + ADP + H+ + Phosphate in the cytosol. Adenosylcobinamide-phosphate synthase (EC 6.3.1.10), encoded by cobU or cobD. Rhea 21896, 21898; KEGG R06529; MetaNetX MNXR95439.

Genes: cysG, hemY, hemB, hemE, hemD, hemL, hemC, hemN, cobH, cobK, cobL, cobM, cobIJ, cobN, cobS, cobU, cobO, hemZ, cobB, cobQ1, cobQ2, cobD

Subsystem: Porphyrin Metabolism